garvicin ML biosynthetic gene cluster from Lactococcus garvieae DCC43 (MIBiG BGC0000490)

Organism: Lactococcus garvieae DCC43 (NCBI taxon 1231377)
Biosynthetic class: ribosomal, unmodified
Locus: AMQS01000001.1, positions 91715-95513
Annotation: completeness unknown, quality questionable.

Compounds
garvicin ML: bioactivity: antibacterial

Genes, in cluster order
garE (C426_00001, ERL47808.1; 160 aa, - strand): Membrane protein
garD (C426_00002, ERL47809.1; 167 aa, - strand): Membrane protein with DUF95
garC (C426_0087, EKF52512.1; 213 aa, - strand): putative ABC transporter ATP-binding protein. predicted role: transport
garB (C426_00003, ERL47810.1; 55 aa, - strand): Putative immunity protein
garA (C426_0088, EKF52513.1; 63 aa, + strand): product Garvicin ML precursor. predicted role: biosynthetic; domains TIGR03651
garX (C426_0089, EKF52514.1; 477 aa, + strand): membrane protein

References: PMID 21057028